# AfrR regulon

Organism: Rhizobium sp. NGR234
Source: RegPrecise 3
Regulator type: Transcription factor
Regulation mode: repressor
Size: 6 genes in 2 operons
Method: comparative genomics reconstruction; positions are relative to the first gene's start codon

Regulated operons:
- afrR-afr-ydiF-crt-aldh. Sites: AATTTAGATCGTTCCAAATT at -254 (score 6); AAATTGGAACGTTCCAATTA at -57 (score 6.3). Genes: afrR (NGR_c33000): Transcriptional regulator for 1,5-Anhydro-d-Fructose utilization, LacI family; afr (NGR_c33010): 1,5-anhydro-D-fructose reductase EC=1.1.1.292; ydiF (NGR_c33020): putative CoA-transferase; crt (NGR_c33030): putative enoyl-CoA hydratase; aldh (NGR_c33040): putative aldehyde dehydrogenase.
- PF06187. Sites: TAATTGGAACGTTCCAATTT at -246 (score 6.3); AATTTGGAACGATCTAAATT at -49 (score 6). Genes: PF06187 (NGR_c32990): Protein of unknown function DUF993.

Biological process: 1,5-Anhydro-d-Fructose utilization
Regulator family: LacI
Regulator locus tag: NGR_c33000
Regulog: AfrR - Rhizobiales
